A KEGG ortholog group

## Functional classification
- KEGG Orthology (KO) > Brite Hierarchies > Protein families: signaling and cellular processes > Domain-containing proteins not elsewhere classified
- Domain-containing proteins not elsewhere classified > EGF-like domain-containing proteins > Other EGF-like domain-containing proteins

The ortholog described above: epigen
KEGG ortholog K24471
Symbol: EPGN

## Genes in model organisms
- Homo sapiens (human): EPGN
- Mus musculus (house mouse): Epgn
- Rattus norvegicus (rat): Epgn
- Danio rerio (zebrafish): epgn

## References
- Kochupurakkal BS et al. Epigen, the last ligand of ErbB receptors, reveals intricate relationships between affinity and mitogenicity. J Biol Chem 280:8503-12 (2005) doi:10.1074/jbc.M413919200
